MNXR200612: reaction in the MetaNetX namespace

Reaction: (3R)-3-(tetradecanoyloxy)octadecanoate + alpha-D-Kdo-(2->6)-tetra-acylated lipid A (H. pylori) + H(+) = alpha-D-Kdo-(2->6)-4'-dephospho-1-PEtN-lipid A (H. pylori) + H2O
Mass and charge balanced.
Compounds:
- (3R)-3-(tetradecanoyloxy)octadecanoate (MNXM1559537; metacycM:CPD-24810), C32H61O4, charge -1, SMILES CCCCCCCCCCCCCCC[C@H](CC(=O)[O-])OC(=O)CCCCCCCCCCCCC
- alpha-D-Kdo-(2->6)-tetra-acylated lipid A (H. pylori) (MNXM1560169; metacycM:CPD2DNV-13), C90H169N3O26P, charge -1, SMILES CCCCCCCCCCCCCCCCCC(=O)O[C@H](CCCCCCCCCCCCC)CC(=O)N[C@H]1[C@H](OC[C@H]2O[C@H](OP(=O)([O-])OCC[NH3+])[C@H](NC(=O)C[C@H](O)CCCCCCCCCCCCCCC)[C@@H](OC(=O)C[C@H](O)CCCCCCCCCCCCC)[C@@H]2O)O[C@H](CO[C@]2(C(=O)[O-])C[C@@H](O)[C@@H](O)[C@@H]([C@H](O)CO)O2)[C@@H](O)[C@@H]1O
- H(+) (MNXM1; mnx:PROTON), H, charge 1, SMILES [H+]
- alpha-D-Kdo-(2->6)-4'-dephospho-1-PEtN-lipid A (H. pylori) (MNXM1560168; metacycM:CPD2DNV-12), C122H229N3O29P, charge -1, SMILES CCCCCCCCCCCCCCCCCC(=O)O[C@H](CCCCCCCCCCCCC)CC(=O)N[C@H]1[C@H](OC[C@H]2O[C@H](OP(=O)([O-])OCC[NH3+])[C@H](NC(=O)C[C@H](O)CCCCCCCCCCCCCCC)[C@@H](OC(=O)C[C@H](O)CCCCCCCCCCCCC)[C@@H]2O)O[C@H](CO[C@]2(C(=O)[O-])C[C@@H](O)[C@@H](O)[C@@H]([C@H](O)CO)O2)[C@@H](O)[C@@H]1OC(=O)C[C@@H](CCCCCCCCCCCCCCC)OC(=O)CCCCCCCCCCCCC
- H2O (WATER; mnx:WATER), H2O, charge 0, SMILES [H]O[H]
EC numbers: 3.1.1.M25

The same reaction in each source database:
- MetaCyc RXN2DNV-12: alpha-D-Kdo-(2->6)-4'-dephospho-1-PEtN-lipid A (H. pylori) + H2O => alpha-D-Kdo-(2->6)-tetra-acylated lipid A (H. pylori) + (3R)-3-(tetradecanoyloxy)octadecanoate + H+
